TTC39A
Organism: Homo sapiens
Identifier: Q5SRH9
Protein name: Tetratricopeptide repeat protein 39A

Regulation collected from pathway and interaction resources:
TP63 (Tumor protein 63) induces transcription of TTC39A [HTRI, HTRIdb, DoRothEA confidence D; PMID 17521434]

Intercellular roles and location: intracellular, transmembrane